EC 3.4.23.20: Penicillopepsin (BRENDA) (part 2 of 2)
Reaction: Hydrolysis of proteins with broad specificity similar to that of pepsin A, preferring hydrophobic residues at P1 and P1', but also cleaving Gly20-/-Glu in the B chain of insulin. Clots milk, and activates trypsinogen

Vidossich, P.; Carloni, P. Binding of phosphinate and phosphonate inhibitors to aspartic proteases: a first-principles study (2006), J. Phys. Chem. B, 110, 1437-1442.
Organisms: Penicillium janthinellum
Inhibitors (-): methyl 10-hydroxy-6-[[N-(3-methylbutanoyl)valyl]amino]-9-(2-methylpropyl)-4,7-dioxo-11-oxa-3,8-diaza-10-phosphabicyclo[12.3.1]octadeca-1(18),14,16-triene-12-carboxylate 10-oxide; investigation of the protonation state penicillopepsin in complex with phosphinate and phosphonate inhibitors

Smirnova, I.; Sereda, A.; Kostyleva, E.; Tsurikova, N.; Bushina, E.; Rozhkova, A.; Sinitsyn, A. A new enzyme preparation with high penicillopepsin activity based on the producer strain Penicillium canescens (2015), Appl. Biochem. Microbiol., 51, 660-666 .
Organisms: Penicillium canescens, Penicillium canescens RN3-11-7 niaD(-)
Substrates and products: Hemoglobin + H2O -> ? [Penicillium canescens, Penicillium canescens RN3-11-7 niaD(-)]; wheat flour + H2O -> ? [Penicillium canescens, Penicillium canescens RN3-11-7 niaD(-)]
Subunits: x * 45000, SDS-PAGE [Penicillium canescens]
pH optimum: 4 [Penicillium canescens]
pH range: 3-6 (about 45% activity at pH 3.0, 100% activity at pH 4.0, about 90% activity at pH 5.0, about 30% activity at pH 6.0) [Penicillium canescens]
Temperature optimum: 50 °C [Penicillium canescens]
Temperature range: 30-60 °C (about 50% activity at 30°C, about 80% activity at 40°C, 100% activity at 50°C, about 35% activity at 60°C) [Penicillium canescens]
pH stability: 3-7 (the enzyme maintains more than 70% activity after incubation for 24 h at pH 3.0-7.0 25°C) [Penicillium canescens]
Thermal stability: 30-50 °C (the enzyme remains stable after 80 min incubation at 30-50°C (pH 5.0). The activity drops to less than 20% after 80 min at 60°C. The enzyme shows about 75% activity after 2 h at 50°C) [Penicillium canescens]
Names used: PEP [Penicillium canescens]; PepA [Penicillium canescens]

Alhelli, A.; Manap, M.; Mohammed, A.; Mirhosseini, H.; Suliman, E.; Shad, Z.; Mohammed, N.; Hussin, A. Response surface methodology modelling of an aqueous two-phase system for purification of protease from Penicillium candidum (PCA 1/TT031) under solid state fermentation and its biochemical characterization (2016), Int. J. Mol. Sci., 17, 1872 .
Organisms: Penicillium candidum, Penicillium candidum PCA 1/TT031
Substrates and products: azocasein + H2O -> ? [Penicillium candidum, Penicillium candidum PCA 1/TT031]
Metals and ions: K+ (112% activity at 5 mM) [Penicillium candidum]; Mn2+ (110% activity at 5 mM) [Penicillium candidum]; Na+ (136% activity at 5 mM) [Penicillium candidum]; Zn2+ (122% activity at 5 mM) [Penicillium candidum]
Inhibitors (-): Ca2+ (23% residual activity at 10 mM) [Penicillium candidum]; EDTA (7% residual activity at 10 mM) [Penicillium candidum]; Fe3+ (complete inhibition at 10 mM) [Penicillium candidum]; K+ (85% residual activity at 10 mM) [Penicillium candidum]; Mg2+ (31% residual activity at 10 mM) [Penicillium candidum]; Mn2+ (98% residual activity at 10 mM) [Penicillium candidum]; not inhibited by phenylmethylsulfonyl fluoride [Penicillium candidum]; SDS (33% residual activity at 10 mM) [Penicillium candidum]; Zn2+ (92% residual activity at 10 mM) [Penicillium candidum]
Subunits: x * 100000-140000, SDS-PAGE [Penicillium candidum]
pH optimum: 6 [Penicillium candidum]
pH range: 5-7 (more than 77% activity between pH 5.0 and 7.0) [Penicillium candidum]
Temperature optimum: 50 °C [Penicillium candidum]
Temperature range: 4-50 °C (the enzyme retains more than 80% of its initial activity at 4-50 °C. The activity is reduced to 52% at 60°C) [Penicillium candidum]
pH stability: 8-9 (the enzyme retains less than 35% activity after 1 h at pH 8.0-9.0) [Penicillium candidum]
Purification: aqueous two-phase system system using 9% (w/v) PEG 8000, 5.2% (w/v) NaCl, and 15.9% (w/v) sodium citrate [Penicillium candidum]
Application: food industry (the enzyme is used in the dairy industry such as in accelerated cheese ripening) [Penicillium candidum]

Suarez, D.; Diaz, N. Ligand strain and entropic effects on the binding of macrocyclic and linear inhibitors molecular modeling of penicillopepsin complexes (2017), J. Chem. Inf. Model., 57, 2045-2055 .
Organisms: Penicillium janthinellum
Protein: P00798
Inhibitors (-): methyl 10-hydroxy-6-[[N-(3-methylbutanoyl)valyl]amino]-9-(2-methylpropyl)-4,7-dioxo-11-oxa-3,8-diaza-10-phosphabicyclo[12.3.1]octadeca-1(18),14,16-triene-12-carboxylate 10-oxide (includes a methylene bridge between the Asn(P2) and Phe(P1') side chains); N-(3-methylbutanoyl)valyl-N1-(1-[hydroxy[(1-methoxy-1-oxo-3-phenylpropan-2-yl)oxy]phosphoryl]-3-methylbutyl)aspartamide

Duarte Neto, J.; Wanderley, M.; Lima, C.; Porto, A. Single step purification via magnetic nanoparticles of new broad pH active protease from Penicillium aurantiogriseum (2018), Protein Expr. Purif., 147, 22-28 .
Organisms: Penicillium aurantiogriseum
Substrates and products: azocasein + H2O -> ?
Inhibitors (-): 2-mercaptoethanol (10.55% inhibition at 10 mM); not inhibited by EDTA and iodoacetic acid; pepstatin A (55.08% inhibition at 10 mM); phenylmethylsulfonyl fluoride (complete inhibition at 10 mM)
Subunits: x * 40000, SDS-PAGE
pH optimum: 9
pH range: 6-11 (the purified enzyme maintains over 60% of activity from pH 6.0 to 11.0)
Temperature optimum: 45 °C
Temperature range: 15-55 °C (the purified enzyme keeps more than 48% activity from 15 to 55°C)
pH stability: 6-11 (the purified enzyme does not lose any activity after 24 h at pH 6.0-11.0)
Thermal stability: 25-45 °C (the purified enzyme does not lose any activity over 48 h at 25°C. The protease shows an activity loss of 77.56% at 45°C after 12 h)
Purification: using magnetite nanoparticles with azocasein immobilized